Mitochondrial pathway: Fatty acid oxidation
Species: Mus musculus
Database: MitoCarta3.0 (Rath et al. 2021, PMID:33174596)
Parent terms: is a Lipid metabolism

Members (45):
- Acaa1a (acetyl-Coenzyme A acyltransferase 1A): (matrix)
- Acaa2 (acetyl-CoA acyltransferase 2): (matrix)
- Acacb (acetyl-Coenzyme A carboxylase beta): (outer membrane)
- Acad10 (acyl-Coenzyme A dehydrogenase family, member 10): (matrix)
- Acad11 (acyl-Coenzyme A dehydrogenase family, member 11): (inner membrane)
- Acad12 (acyl-Coenzyme A dehydrogenase family, member 12): (matrix)
- Acadl (acyl-Coenzyme A dehydrogenase, long-chain): (inner membrane)
- Acadm (acyl-Coenzyme A dehydrogenase, medium chain): (matrix)
- Acads (acyl-Coenzyme A dehydrogenase, short chain): (matrix)
- Acadsb (acyl-Coenzyme A dehydrogenase, short/branched chain): (matrix)
- Acadvl (acyl-Coenzyme A dehydrogenase, very long chain): (inner membrane)
- Acat1 (acetyl-Coenzyme A acetyltransferase 1): (matrix)
- Acot11 (acyl-CoA thioesterase 11): (matrix)
- Acsf2 (acyl-CoA synthetase family member 2): (matrix)
- Acsl1 (acyl-CoA synthetase long-chain family member 1): (outer membrane)
- Acsl6 (acyl-CoA synthetase long-chain family member 6): (outer membrane)
- Acsm1 (acyl-CoA synthetase medium-chain family member 1): (matrix)
- Acsm2 (acyl-CoA synthetase medium-chain family member 2): (matrix)
- Acsm3 (acyl-CoA synthetase medium-chain family member 3): (matrix)
- Acsm4 (acyl-CoA synthetase medium-chain family member 4): (matrix)
- Acsm5 (acyl-CoA synthetase medium-chain family member 5): (matrix)
- Acss1 (acyl-CoA synthetase short-chain family member 1): (inner membrane)
- Amacr (alpha-methylacyl-CoA racemase): (matrix)
- Cpt1a (carnitine palmitoyltransferase 1a, liver): (outer membrane)
- Cpt1b (carnitine palmitoyltransferase 1b, muscle): (outer membrane)
- Cpt1c (carnitine palmitoyltransferase 1c): (outer membrane)
- Cpt2 (carnitine palmitoyltransferase 2): (inner membrane)
- Crat (carnitine acetyltransferase): (inner membrane)
- Crot (carnitine O-octanoyltransferase)
- Decr1 (2,4-dienoyl CoA reductase 1, mitochondrial): (matrix)
- Echs1 (enoyl Coenzyme A hydratase, short chain, 1, mitochondrial): (matrix)
- Eci1 (enoyl-Coenzyme A delta isomerase 1): (matrix)
- Eci2 (enoyl-Coenzyme A delta isomerase 2): (matrix)
- Etfa (electron transferring flavoprotein, alpha polypeptide): (matrix)
- Etfb (electron transferring flavoprotein, beta polypeptide): (matrix)
- Etfdh (electron transferring flavoprotein, dehydrogenase): (inner membrane)
- Hadh (hydroxyacyl-Coenzyme A dehydrogenase): (matrix)
- Hadha (hydroxyacyl-CoA dehydrogenase trifunctional multienzyme complex subunit alpha): (inner membrane)
- Hadhb (hydroxyacyl-CoA dehydrogenase trifunctional multienzyme complex subunit beta): (inner membrane)
- Hsd17b10 (hydroxysteroid (17-beta) dehydrogenase 10): (matrix)
- Mcee (methylmalonyl CoA epimerase): (matrix)
- Mmut (methylmalonyl-Coenzyme A mutase): (matrix)
- Pcca (propionyl-Coenzyme A carboxylase, alpha polypeptide): (matrix)
- Pccb (propionyl Coenzyme A carboxylase, beta polypeptide): (matrix)
- Slc25a20 (solute carrier family 25 (mitochondrial carnitine/acylcarnitine translocase), member 20): (inner membrane)
